Organism: Homo sapiens
Source: miRTarBase
Content: experimentally tested microRNA to target interactions; genes are those of the organism named

Weak evidence from HITS-CLIP, PMID 19536157 (12):
- ITPKB (inositol-trisphosphate 3-kinase B)
- HS3ST1 (heparan sulfate-glucosamine 3-sulfotransferase 1)
- NTN1 (netrin 1)
- PDE4A (phosphodiesterase 4A)
- AJAP1 (adherens junctions associated protein 1)
- CCNQ (cyclin Q)
- VANGL2 (VANGL planar cell polarity protein 2)
- ZDHHC8 (zDHHC palmitoyltransferase 8)
- KIF6 (kinesin family member 6)
- PIANP (PILR alpha associated neural protein)
- SLC39A13 (solute carrier family 39 member 13)
- GDF11 (growth differentiation factor 11)

Weak evidence from HITS-CLIP, PMID 23706177 (1):
SHH

Weak evidence from HITS-CLIP, PMID 23824327 (18):
- LHX4 (LIM homeobox 4)
- NODAL (nodal growth differentiation factor)
- TIPE1 (TNF alpha induced protein 8 like 1)
- XRRA1 (X-ray radiation resistance associated 1)
- STRN (striatin)
- SLC12A5 (solute carrier family 12 member 5)
- SLC1A5 (solute carrier family 1 member 5)
- TOM1L2 (target of myb1 like 2 membrane trafficking protein)
- CERS4 (ceramide synthase 4)
- SYAP1 (synapse associated protein 1)
- MECP2 (methyl-CpG binding protein 2)
- APOL6 (apolipoprotein L6)
- GRAP2 (GRB2 related adaptor protein 2)
- FOXP4 (forkhead box P4)
- VWA1 (von Willebrand factor A domain containing 1)
- C1orf220 (chromosome 1 putative open reading frame 220)
- PIGG (phosphatidylinositol glycan anchor biosynthesis class G (EMM blood group))
- VDAC2 (voltage dependent anion channel 2)

Weak evidence from PAR-CLIP, PMID 20371350 (2):
C9orf78 PTP4A1

Weak evidence from PAR-CLIP, PMID 21572407 (1):
G3BP2

Weak evidence from PAR-CLIP, PMID 22012620 (9):
SMPDL3B UTRN PLEKHG5 ZBTB46 ZNF649 BCL2L1 TRPC5 ARHGAP42 OTUB2

Weak evidence from PAR-CLIP, PMID 22100165 (1):
- FBXO48 (F-box protein 48)

Weak evidence from PAR-CLIP, PMID 22291592 (2):
NPM3, STK40

Weak evidence from PAR-CLIP, PMID 23446348 (3):
- ZNF264 (zinc finger protein 264)
- STX17 (syntaxin 17)
- IRF4 (interferon regulatory factor 4)

Weak evidence from PAR-CLIP, PMID 23592263 (6):
- PER3 (period circadian regulator 3)
- DLL4 (delta like canonical Notch ligand 4)
- HCN2 (hyperpolarization activated cyclic nucleotide gated potassium and sodium channel 2)
- GSE1 (Gse1 coiled-coil protein)
- TSPAN1 (tetraspanin 1)
- LRFN1 (leucine rich repeat and fibronectin type III domain containing 1)

Weak evidence from PAR-CLIP, PMID 26701625 (11):
NFIC, ZMIZ1, UBALD2, PWWP3A, UBE2S, SZRD1, NCOR2, ZNF787, FBXL18, POLDIP3, PHF1

Weak evidence from PAR-CLIP, PMID 27292025 (2):
EMC10, LINC01556

microRNA: hsa-miR-4313
